AT4G24160, lysophosphatidic acid acyltransferase (Arabidopsis thaliana)

Lipid-related gene in the LIPID MAPS Proteome Database (LMP009652). Gene ID 828516. UniProt F4JQ50, O22975.

Synonyms: T19F6.150; T19F6_150
Summary: Encodes a soluble lysophosphatidic acid acyltransferase with additional triacylglycerol lipase and phosphatidylcholine hydrolyzing enzymatic activities. Plays a pivotal role in maintaining the lipid homeostasis by regulating both phospholipid and neutral lipid levels.